Pathway figure: Hippo pathway mediates the reciprocal regulation of cell proliferation by contact inhibition and mitogenic signaling
Paper: The Hippo-YAP signaling pathway and contact inhibition of growth. Barry M. Gumbiner, et al. J Cell Sci. 2014 Feb 15;127(4):709-717. PMC3924201, F3
Automatic matches of the figure's words to Homo sapiens gene names (unchecked): ANGPT1, ANGPT2, ANGPT4, AREG, BDNF, CSF1, EFNA1, EFNA2, EFNA3, EFNA4, EFNA5, EGF, EREG, FGF1, FGF10, FGF16, FGF17, FGF18, FGF19, FGF2, FGF20, FGF21, FGF22, FGF23, FGF3, FGF4, FGF5, FGF6, FGF7, FGF8, FGF9, FLT3LG, HGF, IGF1, IGF2, INS, KITLG, NGF, NTF3, NTF4, PDGFA, PDGFB, PDGFC, PDGFD, PGF, TGFA, VEGFA, VEGFB, VEGFC, VEGFD, CDH1, CDH10, CDH11, CDH12, CDH13, CDH15, CDH16, CDH17, CDH18, CDH19, CDH2, CDH20, CDH22, CDH24, CDH3, CDH4, CDH5, CDH6, CDH7, CDH8, CDH9, FZD4, NMUR1, LPAR3, LGR6, MRGPRX3, MRGPRX4, GPR151, OXER1, GPRC6A, MRGPRX1, VN1R17P, GPR166P, GRM1, GRM2, GRM3, GRM4, GRM5, GRM6, GRM7, GRM8, CASR, GABBR1, GABBR2, GPR156, GPR158, GPR179, GPRC5A, GPRC5B, GPRC5C, GPRC5D, YAP1

Caption: The Hippo pathway mediates the reciprocal regulation of cell proliferation by contact inhibition and mitogenic signaling. Cell-cell contact inhibits cell proliferation through stimulation of the Hippo pathway. Mitogenic growth factors stimulate proliferation by well-known signaling mechanisms, but also counteract the growth inhibitory effects of the Hippo signaling pathway. Thus, the Hippo pathway can coordinate classic mitogenic signaling with the physical state of the cells in a tissue. TJ, tight junction; RTK, receptor tyrosine kinase; GPCR, G-protein-coupled receptor.
